Timm8a2 (MGI:MGI:3615492)
GO-CAM causal activity model. Organism: Mus musculus.

Other statements:
- Timm8a2 (located in mitochondrion) [PMID 18614015]